yizB to yitR operon
Bacillus subtilis 168, SubtiWiki

Genes in order:
1. yizB (BSU_11079): unknown
2. yitQ (BSU_11080): anti-toxin
3. yitR (BSU_11090): unknown
